Regulon: yybP-ykoY regulon
Species: Clostridium cellulolyticum H10
Database: RegPrecise 3
Regulator family: RF00080
Regulog: yybP-ykoY - Clostridiaceae
Regulator type: RNA regulatory element
Size: 2 genes in 2 operons
Method: comparative genomics reconstruction; positions are relative to the first gene's start codon

Regulated operons:
Operon ykoY
  Element: TAAACTTGTTAAAAG... at -164 (score 58)
  ykoY (Ccel_1647): Membrane protein, TerC family
Operon ykoY
  Element: CTTTTTATGAAAAGG... at -214 (score 46.8)
  ykoY (Ccel_2297): Membrane protein, TerC family
